Reaction: 5-dehydroepisterol + 2 NADPH = 2 NADP(+) + 24-methylenecholesterol
Not balanced or not checked.
Compounds:
- 5-dehydroepisterol (MNXM1370323; chebi:52972), C28H44O, charge 0, SMILES C=C(CC[C@@H](C)[C@H]1CC[C@H]2C3=CC=C4C[C@@H](O)CC[C@]4(C)[C@H]3CC[C@]12C)C(C)C
- NADPH (MNXM738702; chebi:57783), C21H26N7O17P3, charge -4, SMILES NC(=O)C1=CN([C@@H]2O[C@H](COP(=O)([O-])OP(=O)([O-])OC[C@H]3O[C@@H](N4C=NC5=C4N=CN=C5N)[C@H](OP(=O)([O-])[O-])[C@@H]3O)[C@@H](O)[C@H]2O)C=CC1
- NADP(+) (MNXM5; chebi:58349), C21H25N7O17P3, charge -3, SMILES NC(=O)C1=CC=C[N+]([C@@H]2O[C@H](COP(=O)([O-])OP(=O)([O-])OC[C@H]3O[C@@H](N4C=NC5=C4N=CN=C5N)[C@H](OP(=O)([O-])[O-])[C@@H]3O)[C@@H](O)[C@H]2O)=C1
- 24-methylenecholesterol (MNXM734746; chebi:19812), C28H46O, charge 0, SMILES C=C(CC[C@@H](C)[C@H]1CC[C@H]2[C@@H]3CC=C4C[C@@H](O)CC[C@]4(C)[C@H]3CC[C@]12C)C(C)C

The same reaction in each source database:
- ModelSEED: 2 NADPH + 5-Dehydroepisterol = 2 NADP + 24-Methylenecholesterol

Names: RXN-707.c; RXN-707.r; 7-dehydrocholesterol reductase
EC numbers: 1.3.1.21 (7-dehydrocholesterol reductase)
Source identifiers: ModelSEED rxn24240, ModelSEED rxn24241
MetaNetX MNXR176943
